alachlor
Chironomus tentans, Comparative Toxicogenomics Database, MeSH C000188

Alachlor results in decreased activity of protein:
- ACHE (PMID 18026775)

Effects on cell and tissue processes:
- alachlor results in decreased glutathione transferase activity (PMID 18026775)
